Caption: Proteins with differential abundance involved in the tricarboxylic acid (TCA) cycle, glycolysis and fatty acid β-oxidation pathway during salt stress in leaves of soybean (Glycine max [L.] Merr.) accession C08. Each significant differentially expressed protein is presented as heatmaps with shades of red or blue according to the scale bar. Scale bar indicates log2-fold changes of protein abundance (stress vs. control) with an adjusted p-value ≤ 0.05. *, significant difference at p ≤ 0.05; **, significant difference at p ≤ 0.01 using ANOVA test. Black arrow, reaction between two intermediates; dashed arrow, several steps in the reaction. For tandem mass spectrometry, the total leaf protein was extracted from leaves of 14-day-old C08 seedlings grown in 1/2 strength Hoagland solution and treated with or without 0.9% (w/v) NaCl. Differential protein abundances were calculated by label-free quantification of MS peptide signals. PDH E1, pyruvate dehydrogenase E1 component.
Paper: Galactolipid and Phospholipid Profile and Proteome Alterations in Soybean Leaves at the Onset of Salt Stress. Ailin Liu, et al. Front Plant Sci. 2021;12:644408. PMC8010258, F5
Pathway figure: Proteins with differential abundance involved in the tricarboxylic acid (TCA) cycle, glycolysis and fatty acid Beta-oxidation pathway during salt stress in leaves of soybean (Glycine max [L.] Merr.) accession C08
